Stability of Ensemble Models Predicts Productivity of Enzymatic Systems
Stability of Ensemble Models Predicts Productivity of Enzymatic Systems. Matthew K. Theisen, et al. PLoS Comput Biol. 2016 Mar;12(3):e1004800. PMC4786283, F2

a) A methanol condensation cycle (MCC) which converts formaldehyde to acetyl-phosphate with 100% carbon efficiency. Acetate can be generated enzymatically. b) A molecular purge valve which dissipates reducing power in order to convert pyruvate to polyhydroxybutyrate (PHB) in a redox balanced way. c) A chimeric glycolysis system which converts glucose to lactate in a redox- and ATP-balanced route. It uses a non-phosphorylating GapN to maintain ATP balance. The corresponding route through standard Embden-Meyerhof-Parnas (EMP) glycolysis is shown with blue enzyme labels. d) Glucose to isoprene pathway which uses NADPH-dependent glyceraldehyde-3-phosphate dehydrogenase (GAPDH) and pyruvate dehydrogenase (PDH). An NADPH drain is required to maintain redox balance. This pathway is also ATP-balanced. G6P inhibition is also considered in this system.

Automatic matches of the figure's words to Homo sapiens gene names (unchecked): RPE, TTK, TKT, EN1
